Relations of Homo sapiens MIR5004 in Comparative Toxicogenomics Database, through Pathway Commons

MIR5004 is affected by chromium(6+) [PMID 35101437].